Pathway figure: Five type microbial interaction mechanisms which were shown to improve Clostridium co-culture systems
Paper: Advances and Applications of Clostridium Co-culture Systems in Biotechnology. Yuanfen Du, et al. Front Microbiol. 2020;11:560223. PMC7701477, F1
Possible Homo sapiens genes, matched automatically to the figure's text: CDT1, CADM1

Caption: Schematic diagram of five type microbial interaction mechanisms which were shown to improve Clostridium co-culture systems. (A) Use of complementary metabolic pathways. Rhodobacter sphaeroides converts the acetate and butyrate produced by C. butyricum into hydrogen (6.2 mol H2/mol glucose) by photo fermentation from starch (). (B) Removal of metabolic inhibitors. Yeast consume oxygen, creating an anaerobic environment in which C. phytofermentans produces ethanol from cellulose and obtaining high ethanol yield of 22 g/L with stable symbiotic relationship by controlling oxygen transport of approximately 8 μmol/L hour (). (C) Cofactor complementation. Thermoanaerobacter strains X514 with a complete vitamin B12 biosynthesis pathway significantly enhances ethanolic fermentation of cellulolytic Clostridium thermocellum (). (D) Interspecies hydrogen and electron transfer. G. metallireducens oxidizes acetate and butyrate to regenerate AH2QDS, significantly improving C. beijerinckii fermentation of hydrogen from xylose (). (E) Direct cell-to-cell material exchange. Direct cell-to-cell interactions and material exchange of acetone and acetoin between C. acetobutylicum ATCC824 and C. ljungdahlii ATCC55383 with direct electron transfer results in non-native metabolites production ().
